High-throughput cluster 383
Organism: Saccharomyces cerevisiae S288C
Source: YHTP2008, clusters from affinity purification and mass spectrometry

Subunits:
1. BRE1
2. LGE1

Related known complex: Lge1p-Bre1p complex